Possible Homo sapiens genes, matched automatically to the figure's text: MBTPS1, SPHK1

Caption: S1P homeostasis is tightly regulated by the balance between its synthesis and degradation via three enzymes. (1) sphingosine kinase (Sphk), which generates S1P through phosphorylation of its precursor, (2) S1P phosphatases (SPP1 and SPP2), which reversibly convert S1P back to sphingosine, and (3) S1P lyase (SPL), which irreversibly degrades S1P to generate ethanolamine phosphate and hexadecenal, representing the last step in the sphingolipid degradation pathway.
Paper: S1P metabolism in cancer and other pathological conditions. Weng In Leong, et al. Biochimie. ;92(6):716-723. PMC2878883, F1
Pathway figure: S1P homeostasis is tightly regulated by the balance between its synthesis and degradation via three enzymes
